Per3 (MGI:MGI:1277134)
GO-CAM causal activity model. Organism: Mus musculus.

Annotated activities:
- Per3 acts causally upstream of or within negative regulation of transcription by RNA polymerase II [direct assay: PMID 9989497]
- Per3 acts causally upstream of or within circadian rhythm [direct assay: PMID 12843397]
- Per3 has protein binding; input Per2 [physical interaction: PMID 9856466]
- Per3 has protein binding; input Per1 [physical interaction: PMID 9856466]